EC 7.4.2.4: chloroplast protein-transporting ATPase (BRENDA)
Reaction: ATP + H2O + chloroplast-protein[side 1] = ADP + phosphate + chloroplast-protein[side 2]
Class: chloroplast protein-transporting ATPase

Protein in Arabidopsis thaliana: homologs atHSP93-V, atHSP93-III [Constan 2004]; ecotype Columbia-0 [Liu 2010]; CLPC1 (Q9FI56), CLPC2 (Q9SXJ7) (CLPC1 (Q9FI56): isozyme Hsp93-V; isoform Hsp93-V or ClpC1; CLPC2 (Q9SXJ7): isozyme Hsp93-III; isoform Hsp93-III or ClpC2) [Flores-Perez 2013]; studied in [Albiniak 2012, Fernandez 2018, Li 2017, Lee 2018]
Natural substrates and products in Arabidopsis thaliana: ATP + H2O -> ADP + phosphate [Flores-Perez 2013, Albiniak 2012]; ATP + H2O + chloroplast-protein[side 1] -> ADP + phosphate + chloroplast-protein[side 2] [Fernandez 2018, Li 2017, Lee 2018]
Substrates and products in Arabidopsis thaliana: ATP + H2O + FTSH12 protein[side 1] -> ADP + phosphate + FTSH12 protein[side 2] [Li 2017]; ATP + H2O + TIC110 protein[side 1] -> ADP + phosphate + TIC110 protein[side 2] [Li 2017, Lee 2018]; ATP + H2O + TIC40 protein[side 1] -> ADP + phosphate + TIC40 protein[side 2] [Li 2017, Lee 2018]; ATP + H2O + heat shock protein 70[side 1] -> ADP + phosphate + heat shock protein 70[side 2] [Lee 2018]; ATP + H2O + heat shock protein 90[side 1] -> ADP + phosphate + heat shock protein 90[side 2] [Lee 2018]; ATP + H2O + heat shock protein 93[side 1] -> ADP + phosphate + heat shock protein 93[side 2] [Lee 2018]
Metals and ions in Arabidopsis thaliana: Mg2+ (required) [Flores-Perez 2013, Albiniak 2012]
Activators (+) in Arabidopsis thaliana: cpSecA ATPase activity is stimulated by cpSec-dependent thylakoid signal peptides, but not by Escherichia coli signal peptides, and stimulation of cpSecA ATPase activity exhibits specific lipid requirements [Albiniak 2012]
Inhibitors (-) in Arabidopsis thaliana: azide (the translocation step across thylakoid membranes is inhibited by the SecA inhibitor azide) [Albiniak 2012]; Sodium azide [Li 2017]
Function in Arabidopsis thaliana: physiological function (AtcpSecA plays an essential role in chloroplast biogenesis, structure and function, the absence of which triggers a retrograde signalling (chloroplast-to-mitochondrion) possibly leads to reprogramming of chloroplast and mitochondrion gene expression to alleviate photooxidative stress in order to survive with an insufficient energy supply) [Liu 2010]; evolution (Hsp93/ClpC is a member of the Hsp100 family of chaperones, which itself belongs to the broader AAA+ (ATPases associated with various cellular activities) superfamily. Hsp100 proteins contain one or two AAA+ domains, and typically assemble into hexameric rings with a central pore through which substrate proteins can be threaded. Hsp100 proteins mediate ATP-dependent unfolding of proteins, in processes linked to protein degradation, protein disassembly, or protein trafficking across membranes) [Flores-Perez 2013]; malfunction (Arabidopsis hsp93-V knockout plants are pale, with underdeveloped chloroplasts containing fewer thylakoid membranes and displaying reduced protein import efficiency. In contrast, hsp93-III knockout mutants are indistinguishable from wild-type. This can be explained by redundancy, as hsp93-III hsp93-V double mutants are embryo lethal and overexpression of Hsp93-III can complement hsp93-V, suggesting that the two isozyme proteins have overlapping functions and are able to partially substitute for each other in the single mutants) [Flores-Perez 2013]; metabolism (several chaperones and cochaperones mediate different stages of chloroplast import of preproteins, which are in a largely unfolded state. Cytosolic factors such as Hsp90, Hsp70 and 14-3-3 may assist preproteins to reach the TOC complex, i.e. translocon at the outer envelope membrane of chloroplasts complex, at the chloroplast surface, preventing their aggregation or degradation. Chaperones may also be involved in the intermembrane space transport. Preprotein translocation is completed at the trans side of the inner membrane by ATP-driven motor complexes. A stromal Hsp100-type chaperone, Hsp93, cooperates with Tic110 and Tic40 in one such motor complex, while stromal Hsp70, EC 3.6.4.10, is proposed to act in a second, parallel complex. Upon arrival in the stroma, chaperones (e.g., Hsp70, Cpn60, cpSRP43) also contribute to the folding, assembly or onward intraorganellar guidance of the proteins. Chaperone involvement in the stroma during chloroplast protein import, modeling, detailed overview) [Flores-Perez 2013]
Function in Arabidopsis thaliana: physiological function (the enzyme is involved in preprotein import into chloroplasts as a chaperone. Additionally, in chloroplasts, Hsp93 can form part of the Clp protease complex, which recognizes and unfolds substrate proteins that are destined for degradation. Interaction of Hsp93 with the proteolytic ClpP core is ATP dependent. The Tic110-Tic40 (Tic = translocon at the inner envelope membrane of chloroplasts) interaction triggers the release of the transit peptide from Tic110 and enables the association of the preprotein with Hsp93. Tic110 may dissociate from Tic40 when there is no transit peptide bound. The Tic40 Sti1 domain then stimulates ATP hydrolysis by Hsp93, which acts to pull the preprotein into the stroma using the released energy. Subsequently, Hsp93-ADP may dissociate from Tic40. TIC-associated hexameric Hsp93 may act by threading incoming preproteins through the axial channel of the complex. Hsp93/ClpC acts as a regulatory chaperone in the Clp protease, the Clp protease is essential for chloroplast development and plant viability) [Flores-Perez 2013]; malfunction (cpSecA absence can lead to severe defects in chloroplast sub-organelle structure and function) [Albiniak 2012]; metabolism (two further pathways are used to translocate lumenal proteins across the thylakoid membrane from the stroma and, again, the two pathways differ dramatically from each other. One is a Sec-type pathway, in which ATP hydrolysis by SecA drives the transport of the substrate protein through the membrane in an unfolded conformation. The other is the twin-arginine translocation (Tat) pathway, where substrate proteins are transported in a folded state using a unique mechanism that harnesses the proton motive force across the thylakoid membrane. cpSecY and cpSecA work in concer in the Sec-type pathway. Targeting of proteins to the chloroplast thylakoid lumen, overview) [Albiniak 2012]; physiological function (the enzyme is required for the Sec-type pathway of chlorplastidic protein translocation, overview. The translocation step across thylakoid membranes is dependent on ATP. cpSecA is essential for photosynthetic development in Arabidopsis. The inability of the cpSec translocon to transport dihydrofolate reductase, in a methotrexate-stabilized folded conformation, demonstrates that the cpSec pathway in plants requires protein substrates to be in an unfolded state for transport) [Albiniak 2012]; physiological function (the SEC1 system is particularly important for the biogenesis of soluble lumenal proteins or thylakoid membrane proteins with large lumenal domains. Proteins that are unfolded travel via the central channel of the SEC translocase) [Fernandez 2018]
Function in Arabidopsis thaliana: malfunction (silencing of SCY2 and SCY1 results in chlorotic cotyledons. Null mutants of SCY2 in Arabidopsis (Arabidopsis thaliana) exhibit a severe embryo-lethal phenotype) [Li 2017]; metabolism (the SEC2 translocase likely integrates a subset of inner envelope membrane proteins, such as FTSH12 and TIC40) [Li 2017]; physiological function (SCY2 plays an essential role in chloroplast biogenesis beyond embryo development) [Li 2017]
Expression in Arabidopsis thaliana: up-regulated (expressed in green organs in a light-inducible way) [Liu 2010]
Localisation in Arabidopsis thaliana: chloroplast [Liu 2010, Albiniak 2012, Lee 2018]; chloroplast (in chloroplasts, Hsp93 can form part of the Clp protease complex (in a second role, additional to that in preprotein import), which recognizes and unfolds substrate proteins that are destined for degradation. Interaction of Hsp93 with the proteolytic ClpP core is ATP dependent) [Flores-Perez 2013]; chloroplast stroma (associated to the membrane channel of the inner envelope membrane, at the stromal side) [Flores-Perez 2013]; thylakoid membrane (integral membrane protein) [Albiniak 2012]; chloroplast inner membrane (SEC2) [Fernandez 2018]; thylakoid membrane (SEC1) [Fernandez 2018]; chloroplast inner envelope [Li 2017]
Source tissue in Arabidopsis thaliana: expressed in green organs in a light-inducible way [Liu 2010]; leaf [Flores-Perez 2013, Albiniak 2012]; the expression of isozyme Hsp93-V is much higher than that of isozyme Hsp93-III [Flores-Perez 2013]; seedling [Li 2017]
Variants in Arabidopsis thaliana: gene disruption mutants of homologs atHSP93-V, atHSP93-III, mutant plants are much smaller and paler than wild-type plants, mutant chloroplasts contain less thylakoid membrane but are still able to import a variety of precursor proteins at reduced rate [Constan 2004]; agy1 (a loss-of-function mutant of cpSecA, an albino or glassy yellow mutant, identified when screening a T-DNA insertion mutant collection. The mutant can grow normally on dim light with an exogenous carbon supply, but is subject to photo-oxidative stress in the light. Chloroplast biogenesis is clearly comprised in the mutant, and the transcription of both nucleus- and chloroplast-encoded photosynthetic proteins is repressed, whereas the transcription of mitochondrion-encoded respiratory complexes is induced) [Liu 2010]
Subunits in Arabidopsis thaliana: dimer (Hsp93-V/ClpC1 isoform) [Flores-Perez 2013]; hexamer (recombinant Hsp93-III/ClpC2 isozyme in solution is in dimeric form, upon addition of ATP, the hexamer state is observed. TIC-associated Hsp93 may act as a hexamer) [Flores-Perez 2013]
Molecular weight in Arabidopsis thaliana: 200000 Da (dimeric Hsp93-V/ClpC1 isoform) [Flores-Perez 2013]
Names used in Arabidopsis thaliana: hsp93 [Constan 2004, Flores-Perez 2013]; AtcpSecA [Liu 2010]; cpSecA (the ATPase subunit of the chloroplase Sec translocation machinery) [Liu 2010]; Hsp93-III [Flores-Perez 2013]; Hsp93-V [Flores-Perez 2013]; SecA [Albiniak 2012]; SEC translocase/integrase [Fernandez 2018]; Sec1 (the SEC1 system consists of two interacting membrane components, SCY1 and SECE1) [Fernandez 2018]; SEC2 (the SEC1 system consists of two interacting membrane components, SCY2 and SECE2) [Fernandez 2018]; SEC2 translocase (the SEC2 system consists of SCY2, SECE2, and SECA2) [Li 2017]; RbcS TP [Lee 2018]; Rubisco small subunit transit peptide [Lee 2018]

Protein in Pisum sativum: studied in [Scott 1996, Nakai 1994, Hirohashi 2000, Chen 2000, Nohara 1995, Hulford 1994, Pain 1987, Mant 1995, Sveshnikova 2000, Subramanian 2001, Kanervo 2008]
Reaction and mechanism in Pisum sativum: ATP + H2O + chloroplast-protein[side 1] = ADP + phosphate + chloroplast-protein[side 2] (interaction of transit peptide with translocation apparatus, identification of a chloroplast-binding intermediate) [Subramanian 2001]
Natural substrates and products in Pisum sativum: ATP + H2O -> ADP + phosphate (involved in transport of proteins or preproteins into chloroplast stroma, the import process may be mediated by at least three discrete ATPases) [Scott 1996]; ATP + H2O -> ADP + phosphate (the enzyme facilitates transport of a subset of thylakoid lumenal proteins including the 33000 Da protein of the oxygen-evolving complex) [Nakai 1994]; ATP + H2O -> ADP + phosphate (the enzyme is required for the protein import from the cytoplasm into the chloroplast stroma) [Pain 1987]; ATP + H2O -> ADP + phosphate (the Sec-type system is responsible for the translocation of a subset of proteins across the thylakoid membrane) [Mant 1995]
Substrates and products in Pisum sativum: ATP + H2O -> ADP + phosphate (two distinct protein translocation machineries at the outer and inner chloroplast envelope membrane participate in the import of precursor proteins. The translocon at the outer envelope membrane of the chloroplast, Toc, mediates the initial binding of the cytosolic precursor proteins at the chloroplast surface and their subsequent ATP/GTP-dependent translocation across the outer membrane. Protein translocation across the inner membrane is mediated by the translocon at the inner envelope membrane of the chloroplast, Tic, and is driven by ATP hydrolysis in the stroma) [Hirohashi 2000, Chen 2000]; ATP + H2O -> ADP + phosphate (GTP requirement of the Toc complex is attributed to the GTPase component of the complex) [Chen 2000]; ATP + H2O -> ADP + phosphate (the enzyme stimulates the in vitro import of the 33000 Da protein of the oxygen-evolving complex into thylakoids. SecA protein-dependent system is required for the intraorganellar protein transport) [Nohara 1995]; ATP + H2O -> ADP + phosphate [Hulford 1994, Sveshnikova 2000]; ATP + H2O -> ADP + phosphate (the ATPase does not function to generate a membrane potential for driving the import reaction) [Pain 1987]; ATP + H2O -> ADP + phosphate (roles of DELTApH and ATP overlap and suggests that the DELTApH may be obligatory when the passenger protein is abnormally difficult to translocate) [Mant 1995]
Activators (+) in Pisum sativum: stromal protein factors (the transport of the 33000 Da protein of the oxygen evolving complexes and plastocyanin requires stromal factors and the thylakoid DELTApH) [Nohara 1995]; stromal protein factors (required for the transport of the 33000 Da protein of the oxygen evolving complexes) [Hulford 1994]
Inhibitors (-) in Pisum sativum: Na3VO4 [Pain 1987]; NaF [Pain 1987]; GTP (inhibition of binding of transit peptide to chloroplast) [Subramanian 2001]
Localisation in Pisum sativum: chloroplast [Scott 1996, Nakai 1994, Hirohashi 2000, Chen 2000, Nohara 1995, Hulford 1994]; chloroplast (stroma) [Pain 1987]; etioplast [Kanervo 2008]
Source tissue in Pisum sativum: seedling [Scott 1996, Nakai 1994, Hirohashi 2000, Hulford 1994]; leaf (first foliage leaf in seedlings) [Kanervo 2008]
Subunits in Pisum sativum: dimer (2 * 110000, SDS-PAGE) [Scott 1996]; x * 34000, Toc34, + x * 75000, Toc75 + x * 159000, Toc159, Toc159 is originally identified as an 86000 Da polypeptide, designated Toc86, but it is shown that Toc86 is a proteolytic fragment of the native 159000 protein, the Toc components associate with three inner-membrane proteins, Tic110, Tic22 and Tic20, in a Toc-Tic supercomplex to form functional import sites [Chen 2000]; the pore-forming subunit of the translocon of the outer envelope of the chloroplast, Toc75 transverses the outer envelope with 16 amphiphilic beta sheets [Sveshnikova 2000]; analysis of protein-protein interactions using epitope-tagged transit peptide, identification of a chloroplast-binding intermediate [Subramanian 2001]; x * 47500 AtpA and AtpB, x * 32500 AtpC, SDS-PAGE [Kanervo 2008]
Molecular weight in Pisum sativum: 110000 Da (2 * 110000, SDS-PAGE) [Scott 1996]; 230000 Da (around, gel filtration) [Nakai 1994]; 34000 Da (x * 34000, Toc34, + x * 75000, Toc75 + x * 159000, Toc159, Toc159 is originally identified as an 86000 Da polypeptide, designated Toc86, but it is shown that Toc86 is a proteolytic fragment of the native 159000 protein, the Toc components associate with three inner-membrane proteins, Tic110, Tic22 and Tic20, in a Toc-Tic supercomplex to form functional import sites) [Chen 2000]; 75000 Da (x * 34000, Toc34, + x * 75000, Toc75 + x * 159000, Toc159, Toc159 is originally identified as an 86000 Da polypeptide, designated Toc86, but it is shown that Toc86 is a proteolytic fragment of the native 159000 protein, the Toc components associate with three inner-membrane proteins, Tic110, Tic22 and Tic20, in a Toc-Tic supercomplex to form functional import sites) [Chen 2000]; 159000 Da (x * 34000, Toc34, + x * 75000, Toc75 + x * 159000, Toc159, Toc159 is originally identified as an 86000 Da polypeptide, designated Toc86, but it is shown that Toc86 is a proteolytic fragment of the native 159000 protein, the Toc components associate with three inner-membrane proteins, Tic110, Tic22 and Tic20, in a Toc-Tic supercomplex to form functional import sites) [Chen 2000]; 32500 Da (x * 47500 AtpA and AtpB, x * 32500 AtpC, SDS-PAGE) [Kanervo 2008]; 47500 Da (x * 47500 AtpA and AtpB, x * 32500 AtpC, SDS-PAGE) [Kanervo 2008]
Cloning in Pisum sativum: expression in Escherichia coli [Scott 1996, Nohara 1995]
Names used in Pisum sativum: ATP synthase complex [Kanervo 2008]

Protein in Zea mays: studied in [Hirohashi 2000, Albiniak 2012]
Natural substrates and products in Zea mays: ATP + H2O -> ADP + phosphate [Albiniak 2012]
Substrates and products in Zea mays: ATP + H2O -> ADP + phosphate [Hirohashi 2000]
Metals and ions in Zea mays: Mg2+ (required) [Albiniak 2012]
Activators (+) in Zea mays: cpSecA ATPase activity is stimulated by cpSec-dependent thylakoid signal peptides, but not by Escherichia coli signal peptides, and stimulation of cpSecA ATPase activity exhibits specific lipid requirements [Albiniak 2012]
Inhibitors (-) in Zea mays: azide (the translocation step across thylakoid membranes is inhibited by the SecA inhibitor azide) [Albiniak 2012]
Function in Zea mays: metabolism (two further pathways are used to translocate lumenal proteins across the thylakoid membrane from the stroma and, again, the two pathways differ dramatically from each other. One is a Sec-type pathway, in which ATP hydrolysis by SecA drives the transport of the substrate protein through the membrane in an unfolded conformation. The other is the twin-arginine translocation (Tat) pathway, where substrate proteins are transported in a folded state using a unique mechanism that harnesses the proton motive force across the thylakoid membrane. cpSecY and cpSecA work in concer in the Sec-type pathway. Targeting of proteins to the chloroplast thylakoid lumen, overview) [Albiniak 2012]; physiological function (the enzyme is required for the Sec-type pathway of chlorplastidic protein translocation, overview. The translocation step across thylakoid membranes is dependent on ATP. The inability of the cpSec translocon to transport dihydrofolate reductase, in a methotrexate-stabilized folded conformation, demonstrates that the cpSec pathway in plants requires protein substrates to be in an unfolded state for transport) [Albiniak 2012]
Localisation in Zea mays: chloroplast (Toc34, a regulatory component of the protein translocation machinery at the outer envelope membrane of chloroplast is tightly associated with the outer envelope membrane of chloroplast and exposed to the cytosol) [Hirohashi 2000]; chloroplast [Albiniak 2012]; thylakoid membrane (integral membrane protein) [Albiniak 2012]
Source tissue in Zea mays: leaf [Albiniak 2012]
Cloning in Zea mays: cloning of Toc34, a regulatory component of the protein translocation machinerie at the outer envelope membrane of chloroplast [Hirohashi 2000]
Names used in Zea mays: SecA [Albiniak 2012]

Protein in Spinacia oleracea: studied in [Berghoefer 1995, Buchert 2012]
Substrates and products in Spinacia oleracea: ATP + H2O -> ADP + phosphate [Berghoefer 1995]
Inhibitors (-) in Spinacia oleracea: reactive oxygen species (reactive oxygen species dramatically decrease ATP synthesis in situ and affect the coupling factor CF1 portion in vitro. A conserved cluster of three methionines and a cysteine on the chloroplast gamma subunit are oxidized by reactive oxygen species. These residues are exclusive catalytic targets for hydrogen peroxide and singlet oxygen, although additional unknown amino acid targets might be involved in the latter reaction. The cluster is tightly integrated in catalytic turnover since mutants vary in MgATPase rates, stimulation by sulfite and chloroplast-specific gamma subunit redox-modulation) [Buchert 2012]
Localisation in Spinacia oleracea: thylakoid [Buchert 2012]
Variants in Spinacia oleracea: C199A/C205A (ratio of MgATPase activity in reduced/oxidized state is 0.79, compared to 1.7 in wild-type) [Buchert 2012]; C89A (ratio of MgATPase activity in reduced/oxidized state is 1.39, compared to 1.7 in wild-type) [Buchert 2012]; M231L (ratio of MgATPase activity in reduced/oxidized state is 1.0, compared to 1.7 in wild-type) [Buchert 2012]; M23L/M279L/M282L (ratio of MgATPase activity in reduced/oxidized state is 0.99, compared to 1.7 in wild-type) [Buchert 2012]; M23L/M279L/M282L/C89A (ratio of MgATPase activity in reduced/oxidized state is 1.08, compared to 1.7 in wild-type) [Buchert 2012]; M279L/M282L (ratio of MgATPase activity in reduced/oxidized state is 0.96, compared to 1.7 in wild-type) [Buchert 2012]
Subunits in Spinacia oleracea: x * 117000, calculation from nucleotide sequence [Berghoefer 1995]
Molecular weight in Spinacia oleracea: 117000 Da (x * 117000, calculation from nucleotide sequence) [Berghoefer 1995]

Protein in Cyanidioschyzon merolae: secA (Q85G35) (nuclear-encoded SecA protein; secA (Q85G35): plastid-encoded secA gene) [Koyama 2012]
Activators (+) in Cyanidioschyzon merolae: expression of nuclear-encoded SecA protein increases 3.7fold with increase in temperature from 30 to 40 and 50°C [Koyama 2012]; expression of plastid-encoded SecA protein increases only slightly with increase in temperature from 30 to 40 and 50°C [Koyama 2012]
Function in Cyanidioschyzon merolae: physiological function (the amount of nuclear-encoded SecA protein increases almost 4fold with increase in temperature, while the amount of plastid-encoded SecA protein increases only slightly. Data suggest an important role of nuclear-encoded SecA protein at high temperature) [Koyama 2012]
Names used in Cyanidioschyzon merolae: SecA [Koyama 2012]

Protein in Trieres chinensis: gamma-subunit of enzyme [Lang 1998]
Post-translational modification in Trieres chinensis: proteolytic modification (enzyme import into plastid is a two-step event, transit peptide-like domain of enzyme is functionally equivalent to the respective targeting signal of higher plants) [Lang 1998]

Protein in Chlamydomonas reinhardtii: gamma-subunit of enzyme [Kindle 1998]
Post-translational modification in Chlamydomonas reinhardtii: proteolytic modification (removal of 20 or 23 amino acid residues from the center of the transit peptide of ATPase gamma subunit reduces in vitro import to chloroplasts to an undetectable level but does not affect subunit accumulation in vivo) [Kindle 1998]

References:
[Scott 1996] Scott, S.V.; Theg, S.M. A new chloroplast protein import intermediate reveals distinct translocation machineries in the two envelope membranes: enegetics and mechanistic implications (1996), J. Cell Biol., 132, 63-75.
[Nakai 1994] Nakai, M.; Goto, A.; Nohara, T.; Sugita, D.; Endo, T. Identification of the SecA protein homolog in pea chloroplasts and its possible involvement in thylakoid protein transport (1994), J. Biol. Chem., 269, 31338-31341.
[Hirohashi 2000] Hirohashi, T.; Nakai, M. Molecular cloning and characterization of maize Toc34, a regulatory component of the protein import machinery of chloroplast (2000), Biochim. Biophys. Acta, 1491, 309-314.
[Chen 2000] Chen, K.; Chen, X.; Schnell, D.J. Mechanism of protein import across the chloroplast envelope (2000), Biochem. Soc. Trans., 28, 485-491.
[Nohara 1995] Nohara, T.; Nakai, M.; Goto, A.; Endo, T. Isolation and characterization of the cDNA for pea chloroplast SecA evolutionary conservation of the bacterial type SecA-dependet protein transport within chloroplasts (1995), FEBS Lett., 364, 305-308.
[Hulford 1994] Hulford, A.; Hazell, L.; Mould, R.M.; Robinson, C. Two distinct mechanisms for the translocation of proteins across the thylakoid membrane, one requiring the presence of a stromal protein factor and nucleotide triphosphates (1994), J. Biol. Chem., 269, 3251-3256.
[Pain 1987] Pain, D.; Blobel, G. Protein import into chloroplasts requires a chloroplast ATPase (1987), Proc. Natl. Acad. Sci. USA, 84, 3288-3292.
[Berghoefer 1995] Berghoefer, J.; Karnauchov, I.; Herrmann, R.G.; Kloesgen, R.B. Isolation and characterization of a cDNA encoding the SecA protein from spinach chloroplasts. Evidence for azide resistance of Sec-dependent protein translocation across thylakoid membranes in spinach (1995), J. Biol. Chem., 270, 18341-18346.
[Mant 1995] Mant, A.; Schmidt, I.; Herrmann, R.G.; Robinson, C.; Kloesgen, R.B. Sec-dependent thylakoid protein translocation. DELTApH requirement is dictated by passenger protein and ATP concentration (1995), J. Biol. Chem., 270, 23275-23281.
[Sveshnikova 2000] Sveshnikova, N.; Grimm, R.; Soll, J.; Schleiff, E. Topology studies of the chloroplast protein import channel Toc75 (2000), Biol. Chem., 381, 687-693.
[Lang 1998] Lang, M.; Apt, K.E.; Kroth, P.G. Protein transport into "complex" diatom plastids utilizes two different targeting signals (1998), J. Biol. Chem., 273, 30973-30978.
[Subramanian 2001] Subramanian, C.; Ivey, R.3rd.; Bruce, B.D. Cytometric analysis of an epitope-tagged transit peptide bound to the chloroplast translocation apparatus (2001), Plant J., 25, 349-363.
[Kindle 1998] Kindle, K.L.; Lawrence, S.D. Transit peptide mutations that impair in vitro and in vivo chloroplast protein import do not affect accumulation of the gamma-subunit of chloroplast ATPase (1998), Plant Physiol., 116, 1179-1190.
[Constan 2004] Constan, D.; Froehlich, J.E.; Rangarajan, S.; Keegstra, K. A stromal hsp100 protein is required for normal chloroplast development and function in Arabidopsis (2004), Plant Physiol., 136, 3605-3615.
[Kanervo 2008] Kanervo, E.; Singh, M.; Suorsa, M.; Paakkarinen, V.; Aro, E.; Battchikova, N.; Aro, E. Expression of protein complexes and individual proteins upon transition of etioplasts to chloroplasts in pea (Pisum sativum) (2008), Plant Cell Physiol., 49, 396-410.
[Liu 2010] Liu, D.; Gong, Q.; Ma, Y.; Li, P.; Li, J.; Yang, S.; Yuan, L.; Yu, Y.; Pan, D.; Xu, F.; Wang, N.N. cpSecA, a thylakoid protein translocase subunit, is essential for photosynthetic development in Arabidopsis (2010), J. Exp. Bot., 61, 1655-1669.
[Buchert 2012] Buchert, F.; Schober, Y.; Roempp, A.; Richter, M.L.; Forreiter, C. Reactive oxygen species affect ATP hydrolysis by targeting a highly conserved amino acid cluster in the thylakoid ATP synthase gamma subunit (2012), Biochim. Biophys. Acta, 1817, 2038-2048.
[Koyama 2012] Koyama, Y.; Kaneko, Y.; Matsuoka, S.; Matsumoto, K.; Hara, H.; Ohta, N. Expression and localization of two SecA homologs in the unicellular red alga Cyanidioschyzon merolae (2012), Biosci. Biotechnol. Biochem., 76, 417-422.
[Flores-Perez 2013] Flores-Perez, U.; Jarvis, P. Molecular chaperone involvement in chloroplast protein import (2013), Biochim. Biophys. Acta, 1833, 332-340.
[Albiniak 2012] Albiniak, A.M.; Baglieri, J.; Robinson, C. Targeting of lumenal proteins across the thylakoid membrane (2012), J. Exp. Bot., 63, 1689-1698.
[Fernandez 2018] Fernandez, D.E. Two paths diverged in the stroma targeting to dual SEC translocase systems in chloroplasts (2018), Photosynth. Res., 138, 277-287 .
[Li 2017] Li, Y.; Martin, J.R.; Aldama, G.A.; Fernandez, D.E.; Cline, K. Identification of putative substrates of SEC2, a chloroplast inner envelope translocase (2017), Plant Physiol., 173, 2121-2137 .
[Lee 2018] Lee, D.W.; Yoo, Y.J.; Razzak, M.A.; Hwang, I. Prolines in transit peptides are crucial for efficient preprotein translocation into chloroplasts (2018), Plant Physiol., 176, 663-677 .